MNXR199331: lipopolysaccharide heptosyltransferase II

Reaction: ADP-L-glycero-beta-D-manno-heptose + an alpha-Hep-(1->5)-[alpha-Kdo-(2->4)]-alpha-Kdo-(2->6)-[lipid A] = an alpha-Hep-(1->3)-alpha-Hep-(1->5)-[alpha-Kdo-(2->4)]-alpha-Kdo-(2->6)-[lipid A] + H(+) + ADP
Mass and charge balanced.
Compounds:
- ADP-L-glycero-beta-D-manno-heptose (MNXM1108522; chebi:61506), C17H25N5O16P2, charge -2, SMILES NC1=C2N=CN([C@@H]3O[C@H](COP(=O)([O-])OP(=O)([O-])O[C@@H]4O[C@H]([C@@H](O)CO)[C@@H](O)[C@H](O)[C@@H]4O)[C@@H](O)[C@H]3O)C2=NC=N1
- an alpha-Hep-(1->5)-[alpha-Kdo-(2->4)]-alpha-Kdo-(2->6)-[lipid A] (MNXM1562740; metacycM:CPD-24513), C35H52N2O29*6, charge -2, SMILES [*]N[C@H]1[C@H](OC[C@H]2O[C@H](O[*])[C@H](N[*])[C@@H](O[*])[C@@H]2O)O[C@H](CO[C@]2(C(=O)[O-])C[C@@H](O[C@]3(C(=O)[O-])C[C@@H](O)[C@@H](O)[C@@H]([C@H](O)CO)O3)[C@@H](O[C@H]3O[C@H]([C@@H](O)CO)[C@@H](O)[C@H](O)[C@@H]3O)[C@@H]([C@H](O)CO)O2)[C@@H](O[*])[C@@H]1O[*]
- an alpha-Hep-(1->3)-alpha-Hep-(1->5)-[alpha-Kdo-(2->4)]-alpha-Kdo-(2->6)-[lipid A] (MNXM1562741; metacycM:CPD-24514), C42H64N2O35*6, charge -2, SMILES [*]N[C@H]1[C@H](OC[C@H]2O[C@H](O[*])[C@H](N[*])[C@@H](O[*])[C@@H]2O)O[C@H](CO[C@]2(C(=O)[O-])C[C@@H](O[C@]3(C(=O)[O-])C[C@@H](O)[C@@H](O)[C@@H]([C@H](O)CO)O3)[C@@H](O[C@H]3O[C@H]([C@@H](O)CO)[C@@H](O)[C@H](O[C@H]4O[C@H]([C@H](O)CO)[C@@H](O)[C@H](O)[C@@H]4O)[C@@H]3O)[C@@H]([C@H](O)CO)O2)[C@@H](O[*])[C@@H]1O[*]
- H(+) (MNXM1; mnx:PROTON), H, charge 1, SMILES [H+]
- ADP (MNXM40333; chebi:456216), C10H12N5O10P2, charge -3, SMILES NC1=NC=NC2=C1N=CN2[C@@H]1O[C@H](COP(=O)([O-])OP(=O)([O-])[O-])[C@@H](O)[C@H]1O
EC numbers: 2.4.99.24 (lipopolysaccharide heptosyltransferase II)

The same reaction in each source database:
- MetaCyc RXN-22477: ADP-L-glycero-beta-D-manno-heptose + an alpha-Hep-(1->5)-[alpha-Kdo-(2->4)]-alpha-Kdo-(2->6)-[lipid A] => an alpha-Hep-(1->3)-alpha-Hep-(1->5)-[alpha-Kdo-(2->4)]-alpha-Kdo-(2->6)-[lipid A] + ADP + H+
